# mAChR-A, muscarinic Acetylcholine Receptor, A-type (Drosophila melanogaster)

Lipid-related gene in the LIPID MAPS Proteome Database (LMP009044). Gene ID 37892. UniProt P16395.

Synonyms: Acr60C; AcrC; CG4356; Dm-mAChR-A; Dm1; DM1; Dmel\CG4356; mAChR; mAChR A; mAChR-1; mAcR; mAcR-60C; mAcR60C
Map Location: 60C7-60C7
Function: The muscarinic acetylcholine receptor mediates various cellular responses, including inhibition of adenylate cyclase, breakdown of phosphoinositides and modulation of potassium channels through the action of G proteins. Primary transducing effect is Pi turnover. May have a role in the processing of olfactory and mechanosensory signals; regulation of neurosecretion. {ECO:0000269 PubMed:2510174, ECO:0000269 PubMed:7550280}.
Similarity: Belongs to the G-protein coupled receptor 1 family. Muscarinic acetylcholine receptor subfamily. {ECO:0000255 PROSITE- ProRule:PRU00521}.
Subcellular Location: Cell membrane; Multi-pass membrane protein. Cell junction, synapse, postsynaptic cell membrane; Multi-pass membrane protein.
Tissue Specificity: Intense staining in the glomeruli of the antennal lobes, the region of the nervous system containing terminals of antennal olfactory sensory neurons and mechanosensory neurons. Also a discrete group of neurosecretory cells in the pars intercerebralis of the brain. {ECO:0000269 PubMed:7550280}.
KEGG pathways: Neuroactive ligand-receptor interaction
Reactome pathways: Acetylcholine regulates insulin secretion; G alpha (i) signalling events; Regulation of insulin secretion
GO function: G-protein coupled acetylcholine receptor activity (IDA); G-protein coupled amine receptor activity (ISS)
GO process: G-protein coupled acetylcholine receptor signaling pathway (ISS); phospholipase C-activating G-protein coupled receptor signaling pathway (IDA)
GO component: cell junction (IEA); integral component of membrane (ISS); integral component of plasma membrane (IDA); postsynaptic membrane (IEA)
Domains: G protein-coupled receptor, rhodopsin-like; GPCR, rhodopsin-like, 7TM; Muscarinic acetylcholine receptor family